Possible Homo sapiens genes, matched automatically to the figure's text: DAO, EGFR, RAF1, SRF, MOS, NF1, FLNA, ERI1, JUN, TNF, FAS, MAX, MEF2C, TAB2, ECSIT
Possible Mus musculus genes, matched automatically to the figure's text: Dao, Egfr, Raf1, Srf, Mos, Nf1, Flna, Ad, Eri1, Jun, Tnf, Fasl, Fas, Max, Mef2c, Tab2, Ecsit

Caption: Gene Ontology and Kyoto Encyclopedia of Genes and Genomes pathway displaying transcripts in mitogen-activated protein kinase (MAPK) signaling pathway. Selected genes are presented with bold characters in a small box and their expression was confirmed by real-time reverse transcription-polymerase chain reaction as summarized in []. PKC, protein kinase; Raf1, threonin-protein kinase; MEK, mitogen-activated protein kinase kinase; Erk, extracellular signal-regulated kinase.
Paper: Changes in gene expression associated with oocyte meiosis after Obox4 RNAi. Hyun-Seo Lee, et al. Clin Exp Reprod Med. 2011 Jun;38(2):68-74. PMC3283059, F2
Pathway figure: Gene Ontology and Kyoto Encyclopedia of Genes and Genomes pathway displaying transcripts in mitogen-activated protein kinase (MAPK) signaling pathway
